SEMA4D: pathway-derived functional interactions
Reactome functional interaction network. Organism: Homo sapiens.

- SEMA4D acts on [catalysis] RHOA, RHOB, RHOC, RRAS.
- SEMA4D is acted on by [catalysis, same complex, shared input] ERBB2, MET, PLXNB1.
- SEMA4D is functionally linked, without direction, to [same complex, shared input] ARHGAP35, ARHGEF11, ARHGEF12, CD72, PTPRC, RAC1, RND1.